Compound: 16beta-Hydroxy-3,11-dioxopregna-4,17(20)-dien-21-oic acid, gamma-lactone
KEGG compound C14637

## Properties
Formula: C21H24O4
Exact mass: 340.1675
Mol weight: 340.4129

## Cross-references
CAS: 337-68-8
PubChem: 17395637
ChEBI: 34173
NIKKAJI: J83.646J
